Organism: Saccharomyces cerevisiae S288C
Source: Saccharomyces Genome Database

Targets (10):
- GCV1 (YDR019C), glycine decarboxylase subunit T: microarray RNA expression level
- ICL1 (YER065C), isocitrate lyase 1: chromatin immunoprecipitation-chip
- OYE2 (YHR179W), NADPH dehydrogenase: microarray RNA expression level
- PCK1 (YKR097W), phosphoenolpyruvate carboxykinase PCK1: chromatin immunoprecipitation-chip
- YLR162W, uncharacterized protein: microarray RNA expression level
- RRT15 (YLR162W-A), Rrt15p: microarray RNA expression level
- PML39 (YML107C), Pml39p: microarray RNA expression level
- CMK2 (YOL016C), calmodulin-dependent protein kinase CMK2: microarray RNA expression level
- TRM13 (YOL125W), tRNA:m4X modification enzyme: chromatin immunoprecipitation-chip
- MDH2 (YOL126C), malate dehydrogenase MDH2: chromatin immunoprecipitation-chip

Regulator: SIP4
Regulator gene: YJL089W, Sip4p
